oxamflatin
Homo sapiens, Comparative Toxicogenomics Database, MeSH C100692

Oxamflatin results in increased expression of mRNA:
- CPEB4, DMXL1, DYRK3, EAF2, MXI1, NEDD9, PSD3, RNF24, SLC12A6, TBC1D16, TMCC2, TMOD2 (PMID 33770205)

Oxamflatin results in decreased expression of mRNA:
- E2F8, NRROS, RBM22 (PMID 33770205)

Oxamflatin results in decreased expression of protein:
- TYMS (PMID 17172411)

Effects on cell and tissue processes:
- oxamflatin results in decreased histone deacetylase activity, in Spleen, Cell Line (PMID 33770205)
- oxamflatin results in decreased histone H3-K9 acetylation, in Bone and Bones, Cell Line, Tumor (PMID 21972037)
